MNXR107113: 5,10-methylenetetrahydrofolate:deoxycytidylate 5-hydroxymethyltransferase

Reaction: (6R)-5,10-methylene-5,6,7,8-tetrahydrofolate + dCMP + H2O = (6S)-5,6,7,8-tetrahydrofolate + 5-hydroxymethyl-dCMP
Mass and charge balanced.
EC numbers: 2.1.2.8 (deoxycytidylate 5-hydroxymethyltransferase)

The same reaction in each source database:
- KEGG R01669 (5,10-methylenetetrahydrofolate:deoxycytidylate 5-hydroxymethyltransferase): 5,10-Methylenetetrahydrofolate + H2O + dCMP <=> Tetrahydrofolate + 5-Hydroxymethyldeoxycytidylate
- Rhea 11280: dCMP + (6R)-5,10-methylene-5,6,7,8-tetrahydrofolate + H2O = 5-hydroxymethyl-dCMP + (6S)-5,6,7,8-tetrahydrofolate
- ModelSEED rxn01223 (5,10-Methylenetetrahydrofolate:deoxycytidylate 5-hydroxymethyltransferase; 5'-hydroxymethyltransferase; 5,10-Methylenetetrahydrofolate:deoxycytidylate; 5,10-methylenetetrahydrofolate:deoxycytidylate 5-hydroxymethyltransferase; R01669; d-cytidine 5'-monophosphate hydroxymethylase; dCMP hydroxymethylase; deoxyCMP hydroxymethylase; deoxycytidylate 5-hydroxymethyltransferase; deoxycytidylate hydroxymethylase; deoxycytidylic hydroxymethylase): H2O + 5-10-Methylenetetrahydrofolate + dCMP = Tetrahydrofolate + 5-Hydroxymethyldeoxycytidylate
